Complex: NAT complex
Species: Homo sapiens
Database: CORUM
Description: A complex, NAT, that represses activation of transcription by RNAPII has been isolated. The NAT complex is composed of approximately 20 polypeptides and includes a subset of the Srb polypeptides, hSrb7, hSrb10, and hSrb11, as well as hRgr1 and hMed6. The presence of hSrb10, hSrb11, and hRgr1 in a complex that functions to down-regulate transcription is consistent with studies in yeast demonstrating that Srb8-Srb11, as well as Rgr1, function as negative regulators of transcription in vivo. It has been suggested that the NAT complex is a subcomplex of the RNAPII holoenzyme and its function and regulation is through the RNAPII holoenzyme. Several identical subunits appear in protein complexes like DRIP/ARC, CRSP, NAT, PC2, SMCC and Mediator, indicating that unique classes of transcription activators may share common sets or subsets of cofactors.
Functions: protein binding; nucleus; negative regulation of DNA-templated transcription
Purification: coimmunoprecipitation
Reference: PMID 9734358

Subunits (7):
- CDK8 (cyclin dependent kinase 8): Cyclin-dependent kinase 8
- MED23 (mediator complex subunit 23): Mediator of RNA polymerase II transcription subunit 23
- MED10 (mediator complex subunit 10): Mediator of RNA polymerase II transcription subunit 10
- CCNC (cyclin C): Cyclin-C
- MED14 (mediator complex subunit 14): Mediator of RNA polymerase II transcription subunit 14
- MED21 (mediator complex subunit 21): Mediator of RNA polymerase II transcription subunit 21
- MED6 (mediator complex subunit 6): Mediator of RNA polymerase II transcription subunit 6
